U 74389F
Sus scrofa, Comparative Toxicogenomics Database, MeSH C074965

Effects on cell and tissue processes:
- U 74389F results in decreased membrane lipid catabolic process, in Brain (PMID 10834691)
